# fadM to fadE operon

Organism: Bacillus subtilis 168
Source: SubtiWiki

Genes in order:
1. fadM (BSU_32850): unknown
2. fadN (BSU_32840): 3-hydroxyacyl-CoA dehydrogenase (acetoacetyl-CoA)
3. fadA (BSU_32830): acetyl-CoA C-acyltransferase
4. fadE (BSU_32820): acyl-CoA dehydrogenase

Repressed by: fadR
Activated by: sdpR
